1,2-diacyl-3-beta-D-galactosyl-sn-glycerol acylhydrolase
KEGG reaction R03467

Equation:
1,2-Diacyl-3-beta-D-galactosyl-sn-glycerol + 2 H2O <=> 3-beta-D-Galactosyl-sn-glycerol + 2 Carboxylate

Compounds:
- H2O (C00001, H2O)
- Carboxylate (C00060, CO2R)
- 1,2-Diacyl-3-beta-D-galactosyl-sn-glycerol (C03692, C11H16O10R2)
- 3-beta-D-Galactosyl-sn-glycerol (C05401, C9H18O8)

Substrate-product pairs:
- Carboxylate / 1,2-Diacyl-3-beta-D-galactosyl-sn-glycerol (RC00020)
- Carboxylate / 1,2-Diacyl-3-beta-D-galactosyl-sn-glycerol (RC00094)
- 1,2-Diacyl-3-beta-D-galactosyl-sn-glycerol / 3-beta-D-Galactosyl-sn-glycerol (RC00495)

Enzymes:
- galactolipase (EC 3.1.1.26)

Comment:
- two-step reaction

Cross-references:
- RHEA: 13192
